Automatic matches of the figure's words to Homo sapiens gene names (unchecked): IL1B, PFKFB3, IFNG, HIF1A, FAS

Caption: Iron chelators modulate multiple immunometabolic pathways via the stabilization of HIF1α. Under homeostatic conditions, the PHD enzymes hydroxylate HIF1α marking it for degradation. These enzymes require oxygen (O2), iron (Fe), α-ketoglutarate (αKG), and ascorbate (Asc) as cofactors to function. When oxygen is low (hypoxia), the PHD enzymes are disabled, resulting in the stabilization of hypoxia-inducible factor 1α (HIF1α). Other factors such as the accumulation of the metabolite succinate or reactive oxygen species (ROS) can also inhibit PHD enzymes. The therapeutic use of iron chelators will reduce the availability of iron inside the cell and therefore deny the PHD enzymes of the iron they require to function. Iron chelators thereby stabilize HIF1α which promotes enhanced flux through glycolysis by binding to the promoter region of the pfkfb3 gene. This increased rate of glycolysis produces lactate and synthesizes the required building blocks for cellular proliferation and effector function. PAMP or DAMP signals in the macrophage (such as LPS stimulation or infection with Mtb, for example) leads to increased aerobic glycolysis and a break in the TCA cycle at 2 points; succinate (which promotes IL1β and ROS production as well as further inhibiting PHD enzymes) and citrate (which leads to the accumulation of the anti-bacterial metabolite, itaconate, via the enzyme IRG-1). HIF1α also mediates increased flux through the pentose phosphate pathway (PPP) which provides NADPH required from NO and ROS production. HIF1α promotes fatty acid synthesis (FAS), leading to the accumulation of lipid droplets and the production of eicosanoids. There is also a role for HIF1α in promoting amino acid metabolism. Glutamine can be used to produce succinate or the antioxidant glutathione. Tryptophan is processed by the iron-dependent enzyme IDO1, which results in a net anti-inflammatory response but can also produce NAD or picolinic acid, which has anti-microbial properties. Thus iron chelation may be a useful tool for manipulating macrophage metabolism during Mtb infection through the stabilization of HIF1α.
Paper: Modulating Iron for Metabolic Support of TB Host Defense. James J. Phelan, et al. Front Immunol. 2018;9:2296. PMC6196273, Figure 2
Pathway figure: Iron chelators modulate multiple immunometabolic pathways via the stabilization of HIF1A
